MNXR158814: HMR 3864

Reaction: PMF [side 1] + 3-sulfino-L-alanine [side 2] + L-glutamate [side 1] = PMF [side 2] + 3-sulfino-L-alanine [side 1] + L-glutamate [side 2]
Mass and charge balanced. Transport between compartments.

The same reaction in each source database:
- BiGG HMR_3864 (HMR 3864): 3-Sulfino-L-alanine [cytosol] + L-Glutamate [mitochondrion] + H+ [mitochondrion] = L-Glutamate [cytosol] + H+ [cytosol] + 3-Sulfino-L-alanine [mitochondrion]
- Rhea 70967: 3-sulfino-L-alanine(out) + L-glutamate(in) + H(+)(in) = 3-sulfino-L-alanine(in) + L-glutamate(out) + H(+)(out)
- VMH HMR_3864: h [cytosol] + L-glutamate [cytosol] + 3-Sulfino-L-alanine [mitochondrion] => h [mitochondrion] + L-glutamate [mitochondrion] + 3-Sulfino-L-alanine [cytosol]
